GCNT3: pathway-derived functional interactions
Reactome functional interaction network. Organism: Homo sapiens.

- GCNT3 acts on [catalysis] MUC1, MUC12, MUC13, MUC15, MUC16, MUC17, MUC19, MUC2, MUC20, MUC21, MUC3A, MUC3B, MUC4, MUC5AC, MUC5B, MUC6, MUC7, MUCL1.